The metabolic pathway of 5-fluorouracil
A review of the pharmacology and clinical activity of new chemotherapy agents for the treatment of colorectal cancer. Alex A Adjei. Br J Clin Pharmacol. 1999 Sep;48(3):265-277. PMC2014335, F1

The metabolic pathway of 5-fluorouracil. DPD, dihydropyrimidine dehydrogenase; EU, ethynyluracil; FdUMP, 5-fluorodeoxyuridine monophosphate; FUMP, 5-fluorouridine monophosphate; 5-FUTP, 5-fluorouridine triphosphate; 5-FUR, 5-fluorouridine; 5-dUdR, 5-deoxyuridine; H25-FU, dihydro-5-fluorouracil; FBal, fluoro-beta-alanine; PPRT, pyrimidine phosphoribosyl transferase; TK, thymidine kinase; ThdPh, thymidine phosphorylase; Urd Ph, uridine phosphorylase. Inactive metabolites (5-FUR, FBal, Urea, CO2) are in bold italics.

Possible Homo sapiens genes, matched automatically to the figure's text: DPYD
